MNXR145469: Lysophospholipase L2 (2-acylglycerophosphoethanolamine, n-C18:0)

Reaction: H(+) + octadecanoate + sn-glycero-3-phosphoethanolamine = 2-octadecanoyl-sn-glycero-3-phosphoethanolamine zwitterion + H2O
Mass and charge balanced.
Compounds:
- H(+) (MNXM1; mnx:PROTON), H, charge 1, SMILES [H+]
- octadecanoate (MNXM236; chebi:25629), C18H35O2, charge -1, SMILES CCCCCCCCCCCCCCCCCC(=O)[O-]
- sn-glycero-3-phosphoethanolamine (MNXM734941; chebi:143890), C5H14NO6P, charge 0, SMILES [NH3+]CCOP(=O)([O-])OC[C@H](O)CO
- 2-octadecanoyl-sn-glycero-3-phosphoethanolamine zwitterion (MNXM34811; chebi:133144), C23H48NO7P, charge 0, SMILES CCCCCCCCCCCCCCCCCC(=O)O[C@H](CO)COP(=O)([O-])OCC[NH3+]
- H2O (WATER; mnx:WATER), H2O, charge 0, SMILES [H]O[H]
EC numbers: 3.1.1.5 (lysophospholipase)

The same reaction in each source database:
- ModelSEED rxn08843 (Lysophospholipase L2 (2-acylglycerophosphoethanolamine, n-C18:0); LPLIPAL2E180): H2O + 2-Acyl-sn-glycero-3-phosphoethanolamine (n-C18:0) = H+ + Glycerophosphoethanolamine + ocdca
